MNXR122985: dimethyl sulfoxide,NADH:oxygen oxidoreductase (S-oxidizing)

Reaction: NADH (MNXM10) + H(+) (MNXM1) + O2 (MNXM735438) + dimethyl sulfoxide (MNXM745) = dimethyl sulfone (MNXM3978) + NAD(+) (MNXM8) + H2O (WATER)
Mass and charge balanced.
Compounds:
- NADH (MNXM10; chebi:57945), C21H27N7O14P2, charge -2, SMILES NC(=O)C1=CN([C@@H]2O[C@H](COP(=O)([O-])OP(=O)([O-])OC[C@H]3O[C@@H](N4C=NC5=C4N=CN=C5N)[C@H](O)[C@@H]3O)[C@@H](O)[C@H]2O)C=CC1
- H(+) (MNXM1; mnx:PROTON), H, charge 1, SMILES [H+]
- O2 (MNXM735438; chebi:15379), O2, charge 0, SMILES O=O
- dimethyl sulfoxide (MNXM745; chebi:28262), C2H6OS, charge 0, SMILES CS(C)=O
- dimethyl sulfone (MNXM3978; chebi:9349), C2H6O2S, charge 0, SMILES CS(C)(=O)=O
- NAD(+) (MNXM8; chebi:57540), C21H26N7O14P2, charge -1, SMILES NC(=O)C1=CC=C[N+]([C@@H]2O[C@H](COP(=O)([O-])OP(=O)([O-])OC[C@H]3O[C@@H](N4C=NC5=C4N=CN=C5N)[C@H](O)[C@@H]3O)[C@@H](O)[C@H]2O)=C1
- H2O (WATER; mnx:WATER), H2O, charge 0, SMILES [H]O[H]
EC numbers: 1.14.13.245 (assimilatory dimethylsulfide S-monooxygenase)

The same reaction in each source database:
- KEGG R12320 (dimethyl sulfoxide,NADH:oxygen oxidoreductase (S-oxidizing)): Dimethyl sulfoxide + NADH + H+ + Oxygen <=> Dimethyl sulfone + NAD+ + H2O
- MetaCyc RXN-9767 (dimethylsulfoxide hydroxylase): dimethyl sulfoxide + dioxygen + NADH + H+ => dimethyl sulfone + H2O + NAD+
- Rhea 57956: dimethyl sulfoxide + NADH + O2 + H(+) = dimethyl sulfone + NAD(+) + H2O
